Class: G protein-coupled receptor

Members:
MC1 receptor: MC1R (melanocortin 1 receptor)
MC2 receptor: MC2R (melanocortin 2 receptor)
MC3 receptor: MC3R (melanocortin 3 receptor)
MC4 receptor: MC4R (melanocortin 4 receptor)
MC5 receptor: MC5R (melanocortin 5 receptor)

Target family: Melanocortin receptors